18-methylnonadecanoyl-CoA + 2 NADPH + 2 H(+) = 18-methylnonadecan-1-ol + 2 NADP(+) + CoA
Rhea reaction RHEA:81767

Left side:
- 18-methylnonadecanoyl-CoA [18-methylnonadecanoyl-CoA(4−)]: CHEBI:231999; formula C41H70N7O17P3S, charge -4; SMILES CC(C)CCCCCCCCCCCCCCCCC(=O)SCCNC(=O)CCNC(=O)[C@H](O)C(C)(C)COP(=O)([O-])OP(=O)([O-])OC[C@H]1O[C@@H](n2cnc3c(N)ncnc32)[C@H](O)[C@@H]1OP(=O)([O-])[O-]
- 2 x NADPH [NADPH(4−)]: CHEBI:57783; formula C21H26N7O17P3, charge -4; SMILES NC(=O)C1=CN([C@@H]2O[C@H](COP(=O)([O-])OP(=O)([O-])OC[C@H]3O[C@@H](n4cnc5c(N)ncnc54)[C@H](OP(=O)([O-])[O-])[C@@H]3O)[C@@H](O)[C@H]2O)C=CC1
- 2 x H(+) [hydron]: CHEBI:15378; formula H, charge 1; SMILES [H+]
Right side:
- 18-methylnonadecan-1-ol: CHEBI:84914; formula C20H42O, charge 0; SMILES CC(C)CCCCCCCCCCCCCCCCCO
- CoA [coenzyme A(4−)]: CHEBI:57287; formula C21H32N7O16P3S, charge -4; SMILES CC(C)(COP(=O)([O-])OP(=O)([O-])OC[C@H]1O[C@@H](n2cnc3c(N)ncnc32)[C@H](O)[C@@H]1OP(=O)([O-])[O-])[C@@H](O)C(=O)NCCC(=O)NCCS
- 2 x NADP(+) [NADP(3−)]: CHEBI:58349; formula C21H25N7O17P3, charge -3; SMILES NC(=O)c1ccc[n+]([C@@H]2O[C@H](COP(=O)([O-])OP(=O)([O-])OC[C@H]3O[C@@H](n4cnc5c(N)ncnc54)[C@H](OP(=O)([O-])[O-])[C@@H]3O)[C@@H](O)[C@H]2O)c1
Reaction SMILES (left to right): CC(C)CCCCCCCCCCCCCCCCC(=O)SCCNC(=O)CCNC(=O)[C@H](O)C(C)(C)COP(=O)([O-])OP(=O)([O-])OC[C@H]1O[C@@H](N2C=NC3=C2N=CN=C3N)[C@H](O)[C@@H]1OP(=O)([O-])[O-].NC(=O)C1=CN([C@@H]2O[C@H](COP(=O)([O-])OP(=O)([O-])OC[C@H]3O[C@@H](N4C=NC5=C4N=CN=C5N)[C@H](OP(=O)([O-])[O-])[C@@H]3O)[C@@H](O)[C@H]2O)C=CC1.NC(=O)C1=CN([C@@H]2O[C@H](COP(=O)([O-])OP(=O)([O-])OC[C@H]3O[C@@H](N4C=NC5=C4N=CN=C5N)[C@H](OP(=O)([O-])[O-])[C@@H]3O)[C@@H](O)[C@H]2O)C=CC1.[H+].[H+]>>CC(C)CCCCCCCCCCCCCCCCCO.NC(=O)C1=CC=C[N+]([C@@H]2O[C@H](COP(=O)([O-])OP(=O)([O-])OC[C@H]3O[C@@H](N4C=NC5=C4N=CN=C5N)[C@H](OP(=O)([O-])[O-])[C@@H]3O)[C@@H](O)[C@H]2O)=C1.NC(=O)C1=CC=C[N+]([C@@H]2O[C@H](COP(=O)([O-])OP(=O)([O-])OC[C@H]3O[C@@H](N4C=NC5=C4N=CN=C5N)[C@H](OP(=O)([O-])[O-])[C@@H]3O)[C@@H](O)[C@H]2O)=C1.CC(C)(COP(=O)([O-])OP(=O)([O-])OC[C@H]1O[C@@H](N2C=NC3=C2N=CN=C3N)[C@H](O)[C@@H]1OP(=O)([O-])[O-])[C@@H](O)C(=O)NCCC(=O)NCCS
Status: approved, chemically balanced.
Gene Ontology function: GO:0102965 alcohol-forming long-chain fatty acyl-CoA reductase (NADP+) activity
Specific form of: a long-chain fatty acyl-CoA + 2 NADPH + 2 H(+) = a long-chain primary fatty alcohol + 2 NADP(+) + CoA (RHEA:52716)

Enzymes curated in Swiss-Prot (9 proteins, 7 organisms):
- Homo sapiens (Human): FAR1, Fatty acyl-CoA reductase 1 (Q8WVX9; physiological direction left-to-right; experimental; PMID:35238077); FAR2, Fatty acyl-CoA reductase 2 (Q96K12; physiological direction left-to-right; experimental; PMID:35238077)
- Bos taurus (Bovine): FAR2, Fatty acyl-CoA reductase 2 (Q0P5J1; physiological direction left-to-right; by similarity)
- Gallus gallus (Chicken): FAR1, Fatty acyl-CoA reductase 1 (Q5ZM72; physiological direction left-to-right; by similarity)
- Mus musculus (Mouse): Far2, Fatty acyl-CoA reductase 2 (Q7TNT2; physiological direction left-to-right; by similarity); Far1, Fatty acyl-CoA reductase 1 (Q922J9; physiological direction left-to-right; by similarity)
- Pongo abelii (Sumatran orangutan) (Pongo pygmaeus abelii): FAR1, Fatty acyl-CoA reductase 1 (Q5R834; physiological direction left-to-right; by similarity)
- Rattus norvegicus (Rat): Far1, Fatty acyl-CoA reductase 1 (Q66H50; physiological direction left-to-right; by similarity)
- Xenopus laevis (African clawed frog): far1, Fatty acyl-CoA reductase 1 (Q7ZXF5; physiological direction left-to-right; by similarity)

Literature: PMID:35238077
